Receptor: EGF
Organism: Homo sapiens
Protein name: Pro-epidermal growth factor

Ligands in cell-cell communication lists:
EGFR (Epidermal growth factor receptor): listed by Baccin 2019 (via LIANA), HPMR (via LIANA), OmniPath ligrecextra; most lists have ligand and receptor the other way round; PMID 26280537, 21439278, 8420971, 28988771, 12297050, 12620237, 3494473, 12093292, 11684674, 36781849, 17145710, 25241761, 18427122, 15620700, 23597562, 10970856, 25453753, 20837704, 2790960, 9725626, 10085134, 18270696, 8413296, 17697999, 21822280, 8663535, 30083275, 19531499, 9135143, 6289330, 35232398, 34846302, 15837620, 25080504, 15950906, 10788520, 16274239, 18271526
ERBB2 (Receptor tyrosine-protein kinase erbB-2): listed by Baccin 2019 (via LIANA), OmniPath ligrecextra; most lists have ligand and receptor the other way round; PMID 12093292
ERBB3 (Receptor tyrosine-protein kinase erbB-3): listed by Baccin 2019 (via LIANA), OmniPath ligrecextra; most lists have ligand and receptor the other way round; PMID 12093292
ERBB4 (Receptor tyrosine-protein kinase erbB-4): listed by Baccin 2019 (via LIANA), OmniPath ligrecextra; most lists have ligand and receptor the other way round